Pathway figure: Mammals have two distinct but ultimately converging pathways to apoptosis
Paper: The role of Bcl-2 and its pro-survival relatives in tumourigenesis and cancer therapy. P N Kelly, et al. Cell Death Differ. 2011 Sep;18(9):1414-1424. PMC3149740, F5
Candidate Homo sapiens genes, from OCR of the figure and alias matching: BAD, BIK, BMF, HRK, BAX, BOK, BID, TRADD, FADD
Candidate Mus musculus genes, from OCR of the figure and alias matching: Bad, Bik, Bmf, Hrk, Bax, Bok, Bid, Tradd, Fadd

Caption: Mammals have two distinct but ultimately converging pathways to apoptosis. Signalling via death receptors is indicated on the right. The ‘death receptor' pathway is activated by the stimulation of extracellular ‘death receptors' (such as, Fas/CD95) by their cognate ‘death ligands' (FasL/CD95L). The adaptor protein FADD then promotes recruitment and activation of the ‘initiator caspase', caspase-8. Caspase-8 in turn proteolytically activates ‘effector caspases' (caspase-3, -6 and -7). Caspase-8-mediated proteolytic activation of the BH3-only protein Bid connects the ‘death receptor' pathway to the ‘Bcl-2 regulated' pathway and serves to amplify the apoptosis cascade. This amplification mechanism is essential for Fas-induced killing in so-called type 2 cells (e.g., hepatocytes) but dispensable in type 1 cells (e.g., thymocytes). The Bcl-2-regulated pathway is indicated on the left, and is activated in response to a broad range of cell stressors, such as growth factor deprivation or chemotherapeutic drugs. The pro-apoptotic BH3-only proteins (members of the Bcl-2 family; red boxes) serve as molecular sensors to initiate apoptosis in response to these cellular stresses. Their ability to kill cells is dependent on the multi-BH domain pro-apoptotic Bax/Bak-like Bcl-2 family members. BH3-only proteins are thought to activate Bax/Bak either directly or indirectly by unleashing them from the pro-survival Bcl-2 family members. Regardless of mode of activation, activated Bax/Bak cause permeabilisation of the mitochondrial outer membrane (MOMP) with consequent release of apoptogenic factors (e.g., cytochrome c, Smac/DIABLO). Together with the adaptor protein Apaf-1, cytochrome c promotes activation of the ‘initiator caspase', caspase-9 that in turn leads to ‘effector caspase' activation and subsequent cell demolition. The colour reproduction of this figure is available on the html full text version of the manuscript
